Curated chemical-gene interactions, Comparative Toxicogenomics Database
Organism: Rattus norvegicus

The compound results in decreased activity of protein:
- Mmp9 (PMID 11172685)

Compound: Tetracyclines (MeSH D013754)
